albuterol sulfate
Type: chemical
Organism: Homo sapiens
Identifier: CHEBI:2550

Targets:
1. albuterol sulfate (chemical) up-regulates ADRB2 by chemical activation. Other